Curated chemical-gene interactions, Comparative Toxicogenomics Database
Organism: Xeropicta derbentina

The compound results in decreased activity of protein:
- ACHE (PMID 18775593)

Compound: Carbaryl (MeSH D012721)
